MNXR118928: 2,4-dienoyl-CoA reductase [(3E)-enoyl-CoA-producing]

Reaction: (2E, 4E)-undeca-2,4-dienoyl-CoA + H(+) + NADPH = (3E)-undec-3-enoyl-CoA + NADP(+)
Mass and charge balanced.
EC numbers: 1.3.1.124 (2,4-dienoyl-CoA reductase [(3E)-enoyl-CoA-producing])

The same reaction in each source database:
- MetaCyc RXN-14790: (3E)-undec-3-enoyl-CoA + NADP+ <= (2E, 4E)-undeca-2,4-dienoyl-CoA + NADPH + H+
- ModelSEED rxn47940: NADPH + H+ + 2-trans, 4-trans-undecadienoyl-CoA = NADP + (3E)-undec-3-enoyl-CoA
